Organism: Ignicoccus hospitalis (strain KIN4/I / DSM 18386 / JCM 14125)

Sub-pathway: FMN from riboflavin (CTP route)
Step 1 of 1: Riboflavin kinase, gene ribK (Igni_0547), UniProt A8A9X7, EC 2.7.1.161
  riboflavin + CTP = CDP + FMN + H(+) [RHEA:25021]
  Cofactors: Mg(2+)
  Function: Catalyzes the CTP-dependent phosphorylation of riboflavin (vitamin B2) to form flavin mononucleotide (FMN).
  Evidence for the pathway: by sequence model

Pathway: FMN biosynthesis (cofactor biosynthesis) in Ignicoccus hospitalis (strain KIN4/I / DSM 18386 / JCM 14125).
